An enzyme

Reaction
* Similar to that of papain

The enzyme described above: actinidain
EC 3.4.22.14
Class: Hydrolases > Acting on peptide bonds (peptidases) > Cysteine endopeptidases
Also called: actinidin; Actinidia anionic protease; proteinase A2 of Actinidia chinensis

Comment
* From the kiwi fruit or Chinese gooseberry (Actinidia chinensis). In peptidase family C1 (papain family)

Orthologs
* actinidain (K29078)

History
* EC 3.4.22.14 created 1978

References
* Baker EN et al. The specificity of actinidin and its relationship to the structure of the enzyme. Biochim Biophys Acta 616:30-4 (1980) PMID:7002215
* Kamphuis IG et al. Thiol proteases. Comparative studies based on the high-resolution structures of papain and actinidin, and on amino acid sequence information for cathepsins B and H, and stem bromelain. J Mol Biol 182:317-29 (1985) PMID:3889350
* Baker EN and Drenth J. The thiol proteases: stucture and mechanism. In: Jurnak FA, McPherson A (eds). Biological Macromolecules and Assemblies: Active Sites of Enzymes. Vol. 3. New York: John Wiley and Sons; 1987. p. 314-368.
